Pathway figure: Schematic depicting the effects of ligand-induced RAGE signaling (e.g
Paper: Arterial Calcification Is Driven by RAGE in Enpp1–/– Mice. Denise L. Cecil, et al. J Vasc Res. 2011 Apr;48(3):227-235. PMC2997448, F5
Text mining of the figure suggests these Homo sapiens genes: ENPP1, AGER, MOK, S100A11, GBP1P1

Caption: Schematic depicting the effects of ligand-induced RAGE signaling (e.g. by S100A11) and sRAGE on Pi-mediated artery calcification in wild-type and Enpp1–/– mice. This model depicts the amplification loop by which the effects of RAGE and RAGE ligands such as S100A11 increase the capacity of the wild-type artery to calcify, in a Pi-mediated manner, and the Pi-mediated calcification pathway is known to be regulated by the sodium-dependent Pi co-transporter Pit-1 (which is induced by S100A11). The Pi-mediated calcification pathway in the artery is markedly enhanced by ENPP1 knockout-associated PPi deficiency, in which a secondary deficiency of sRAGE compounds the diathesis for artery calcification, since sRAGE normally inhibits the capacity of RAGE ligands to stimulate artery calcification.
